N-acetylglutaminylglutamine amide biosynthesis

Organisms with evidence: Sinorhizobium meliloti 1021
Source: MetaCyc

Identifier: PWY-7054
Pathway class: Organic Solute Biosynthesis
Expected taxonomic range: Bacteria

Steps:
1. 2 L-glutamine + acetyl-CoA => N-acetyl-L-glutaminyl-L-glutamine + coenzyme A + H2O + H+ (RXN-13455)
   enzyme: N-acetylglutaminylglutamine synthase [Sinorhizobium meliloti], encoded by ngg (Q92W81)
2. N-acetyl-L-glutaminyl-L-glutamine + L-glutamine => N-acetyl-L-glutaminyl-L-glutamine amide + L-glutamate (RXN-13456)
   enzyme: N-acetylglutaminylglutamine amide synthase [Sinorhizobium meliloti], encoded by asnO (Q92W82)

Genes (2): ngg, asnO
